2,5-xylidene
Homo sapiens, Comparative Toxicogenomics Database, MeSH C016835

Interactions in context:
- NAT2 protein results in increased metabolism of 2,5-xylidene (PMID 33136180)
